EC 2.1.1.74: methylenetetrahydrofolate--tRNA-(uracil(54)-C(5))-methyltransferase [NAD(P)H-oxidizing]

Reaction catalysed:
- uridine(54) in tRNA + (6R)-5,10-methylene-5,6,7,8-tetrahydrofolate + NADH + H(+) = 5-methyluridine(54) in tRNA + (6S)-5,6,7,8-tetrahydrofolate + NAD(+)
- uridine(54) in tRNA + (6R)-5,10-methylene-5,6,7,8-tetrahydrofolate + NADPH + H(+) = 5-methyluridine(54) in tRNA + (6S)-5,6,7,8-tetrahydrofolate + NADP(+)
Other names: folate/FAD-dependent tRNA T54 methyltransferase; folate-dependent ribothymidyl synthase
Comments:
- A flavoprotein (FAD).
- Up to 25% of the bases in mature tRNA are post-translationally modified or hypermodified.
- One almost universal post-translational modification is the conversion of U(54) into ribothymidine in the TPsiC loop, and this modification is found in most species studied to date.
- Unlike this enzyme, which uses 5,10-methylenetetrahydrofolate and NAD(P)H to supply the atoms for methylation of U(54), EC 2.1.1.35 uses S-adenosyl-L-methionine.
- Formerly EC 2.1.2.12.
Class: Transferases (EC 2.-.-.-) > Transferring one-carbon groups (EC 2.1.-.-) > Methyltransferases (EC 2.1.1.-)
Rhea reactions: uridine(54) in tRNA + (6R)-5,10-methylene-5,6,7,8-tetrahydrofolate + NADH + H(+) = 5-methyluridine(54) in tRNA + (6S)-5,6,7,8-tetrahydrofolate + NAD(+) (RHEA:16873); uridine(54) in tRNA + (6R)-5,10-methylene-5,6,7,8-tetrahydrofolate + NADPH + H(+) = 5-methyluridine(54) in tRNA + (6S)-5,6,7,8-tetrahydrofolate + NADP(+) (RHEA:62372)
Cofactors recorded on its proteins: FAD (256)

Swiss-Prot proteins (256 in 253 organisms):
- Acaryochloris marina (strain MBIC 11017): trmFO (B0C6V8)
- Acetivibrio thermocellus (strain ATCC 27405 / DSM 1237 / JCM 9322 / NBRC 103400 / NCIMB 10682 / NRRL B-4536 / VPI 7372) (Clostridium thermocellum): trmFO (A3DCM0)
- Acholeplasma laidlawii (strain PG-8A): trmFO (A9NHD0)
- Agrobacterium fabrum (strain C58 / ATCC 33970) (Agrobacterium tumefaciens (strain C58)): trmFO (Q8UET6)
- Anaeromyxobacter dehalogenans (strain 2CP-C): trmFO (Q2ILE0)
- Anaeromyxobacter dehalogenans (strain ATCC BAA-258 / DSM 21875 / 2CP-1): trmFO (B8JES4)
- Anaeromyxobacter sp. (strain Fw109-5): trmFO (A7HDU6)
- Anaeromyxobacter sp. (strain K): trmFO (B4UII2)
- Anoxybacillus flavithermus (strain DSM 21510 / WK1): trmFO (B7GGC8)
- Aquifex aeolicus (strain VF5): trmFO (O66913)
- Azorhizobium caulinodans (strain ATCC 43989 / DSM 5975 / JCM 20966 / LMG 6465 / NBRC 14845 / NCIMB 13405 / ORS 571): trmFO (A8ID68)
- Bacillus anthracis: trmFO (Q81WK3)
- Bacillus anthracis (strain A0248): trmFO (C3P5N4)
- Bacillus anthracis (strain CDC 684 / NRRL 3495): trmFO (C3L795)
- Bacillus cereus (strain 03BB102): trmFO (C1EP56)
- Bacillus cereus (strain AH187): trmFO (B7HLG5)
- Bacillus cereus (strain AH820): trmFO (B7JJB0)
- Bacillus cereus (strain ATCC 10987 / NRS 248): trmFO (Q732N8)
- Bacillus cereus (strain ATCC 14579 / DSM 31 / CCUG 7414 / JCM 2152 / NBRC 15305 / NCIMB 9373 / NCTC 2599 / NRRL B-3711): trmFO (Q819X4)
- Bacillus cereus (strain B4264): trmFO (B7HDV5)
- Bacillus cereus (strain G9842): trmFO (B7IUJ1)
- Bacillus cereus (strain Q1): trmFO (B9IVC1)
- Bacillus cereus (strain ZK / E33L): trmFO (Q636J4)
- Bacillus cytotoxicus (strain DSM 22905 / CIP 110041 / 391-98 / NVH 391-98): trmFO (A7GRG2)
- Bacillus licheniformis (strain ATCC 14580 / DSM 13 / JCM 2505 / CCUG 7422 / NBRC 12200 / NCIMB 9375 / NCTC 10341 / NRRL NRS-1264 / Gibson 46): trmFO (Q65JN6)
- Bacillus mycoides (strain KBAB4) (Bacillus weihenstephanensis): trmFO (A9VT70)
- Bacillus pumilus (strain SAFR-032): trmFO (A8FD77)
- Bacillus subtilis (strain 168): trmFO (P39815)
- Bacillus thuringiensis (strain Al Hakam): trmFO (A0RHK5)
- Bacillus thuringiensis subsp. konkukian (strain 97-27): trmFO (Q6HEY3)
- Bacillus velezensis (strain DSM 23117 / BGSC 10A6 / LMG 26770 / FZB42) (Bacillus amyloliquefaciens subsp. plantarum): trmFO (A7Z4N3)
- Bartonella bacilliformis (strain ATCC 35685 / KC583 / Herrer 020/F12,63): trmFO (A1USB2)
- Bartonella henselae (strain ATCC 49882 / DSM 28221 / CCUG 30454 / Houston 1) (Rochalimaea henselae): trmFO (Q6G3Y9)
- Bartonella tribocorum (strain DSM 28219 / CCUG 45778 / CIP 105476 / IBS 506): trmFO (A9ISB8)
- Bdellovibrio bacteriovorus (strain ATCC 15356 / DSM 50701 / NCIMB 9529 / HD100): trmFO (Q6MHW5)
- Beijerinckia indica subsp. indica (strain ATCC 9039 / DSM 1715 / NCIMB 8712): trmFO (B2IGU6)
- Bradyrhizobium diazoefficiens (strain JCM 10833 / BCRC 13528 / IAM 13628 / NBRC 14792 / USDA 110): trmFO (Q89L21)
- Bradyrhizobium sp. (strain BTAi1 / ATCC BAA-1182): trmFO (A5EJU4)
- Bradyrhizobium sp. (strain ORS 278): trmFO (A4YV54)
- Brevibacillus brevis (strain 47 / JCM 6285 / NBRC 100599): trmFO (C0ZFA9)
- Brucella abortus (strain 2308): trmFO (Q2YNL7)
- Brucella abortus biovar 1 (strain 9-941): trmFO (Q57DL3)
- Brucella anthropi (strain ATCC 49188 / DSM 6882 / CCUG 24695 / JCM 21032 / LMG 3331 / NBRC 15819 / NCTC 12168 / Alc 37) (Ochrobactrum anthropi): trmFO (A6X1E3)
- Brucella canis (strain ATCC 23365 / NCTC 10854 / RM-666): trmFO (A9MAR7)
- Brucella melitensis biotype 1 (strain ATCC 23456 / CCUG 17765 / NCTC 10094 / 16M): trmFO (P64232)
- Brucella ovis (strain ATCC 25840 / 63/290 / NCTC 10512): trmFO (A5VQ76)
- Brucella suis (strain ATCC 23445 / NCTC 10510): trmFO (B0CLM0)
- Brucella suis biovar 1 (strain 1330): trmFO (P64233)
- Caldicellulosiruptor bescii (strain ATCC BAA-1888 / DSM 6725 / KCTC 15123 / Z-1320) (Anaerocellum thermophilum): trmFO (B9MM32)
- Caldicellulosiruptor saccharolyticus (strain ATCC 43494 / DSM 8903 / Tp8T 6331): trmFO (A4XIW8)
- Carboxydothermus hydrogenoformans (strain ATCC BAA-161 / DSM 6008 / Z-2901): trmFO (Q3AB71)
- Caulobacter sp. (strain K31): trmFO (B0T866)
- Caulobacter vibrioides (strain ATCC 19089 / CIP 103742 / CB 15) (Caulobacter crescentus): trmFO (Q9A566)
- Cereibacter sphaeroides (strain ATCC 17023 / DSM 158 / JCM 6121 / CCUG 31486 / LMG 2827 / NBRC 12203 / NCIMB 8253 / ATH 2.4.1.) (Rhodobacter sphaeroides): trmFO (Q3J349)
- Cereibacter sphaeroides (strain ATCC 17025 / ATH 2.4.3) (Rhodobacter sphaeroides): trmFO (A4WRQ2)
- Cereibacter sphaeroides (strain ATCC 17029 / ATH 2.4.9) (Rhodobacter sphaeroides): trmFO (A3PJ80)
- Cereibacter sphaeroides (strain KD131 / KCTC 12085) (Rhodobacter sphaeroides): trmFO (B9KRK8)
- Chelativorans sp. (strain BNC1): trmFO (Q11HD9)
- Citrifermentans bemidjiense (strain ATCC BAA-1014 / DSM 16622 / JCM 12645 / Bem) (Geobacter bemidjiensis): trmFO (B5EHR5)
- Coprothermobacter proteolyticus (strain ATCC 35245 / DSM 5265 / OCM 4 / BT): trmFO (B5Y8G1)
- Crocosphaera subtropica (strain ATCC 51142 / BH68) (Cyanothece sp. (strain ATCC 51142)): trmFO (B1WR77)
- Deinococcus geothermalis (strain DSM 11300 / CIP 105573 / AG-3a): trmFO (Q1J148)
- Deinococcus radiodurans (strain ATCC 13939 / DSM 20539 / JCM 16871 / CCUG 27074 / LMG 4051 / NBRC 15346 / NCIMB 9279 / VKM B-1422 / R1): trmFO (Q9RXU7)
- Desulfitobacterium hafniense (strain Y51): trmFO (Q24UF0)
- Desulforamulus reducens (strain ATCC BAA-1160 / DSM 100696 / MI-1) (Desulfotomaculum reducens): trmFO (A4J5Z8)
- Desulforudis audaxviator (strain MP104C): trmFO (B1I258)
- Desulfotalea psychrophila (strain LSv54 / DSM 12343): trmFO (Q6ALS7)
- Dictyoglomus thermophilum (strain ATCC 35947 / DSM 3960 / H-6-12): trmFO (B5YFC6)
- Dictyoglomus turgidum (strain DSM 6724 / Z-1310): trmFO (B8E2F5)
- Dinoroseobacter shibae (strain DSM 16493 / NCIMB 14021 / DFL 12): trmFO (A8LK18)
- Enterococcus faecalis (strain ATCC 700802 / V583): trmFO (Q834K1)
- Erythrobacter litoralis (strain HTCC2594): trmFO (Q2NAC8)
- Exiguobacterium artemiae (strain DSM 17290 / CCUG 55495 / CIP 109462 / JCM 13490 / 255-15) (Exiguobacterium sibiricum): trmFO (B1YIB2)
- Exiguobacterium sp. (strain ATCC BAA-1283 / AT1b): trmFO (C4L614)
- Fervidobacterium nodosum (strain ATCC 35602 / DSM 5306 / Rt17-B1): trmFO (A7HL16)
- Fusobacterium nucleatum subsp. nucleatum (strain ATCC 25586 / DSM 15643 / BCRC 10681 / CIP 101130 / JCM 8532 / KCTC 2640 / LMG 13131 / VPI 4355): trmFO (Q8REM9)
- Geobacter metallireducens (strain ATCC 53774 / DSM 7210 / GS-15): trmFO (Q39X89)
- Geobacter sp. (strain M21): trmFO (C6E557)
- Geobacter sulfurreducens (strain ATCC 51573 / DSM 12127 / PCA): trmFO (Q74A44)
- Geotalea daltonii (strain DSM 22248 / JCM 15807 / FRC-32) (Geobacter daltonii): trmFO (B9M5T8)
- Geotalea uraniireducens (strain Rf4) (Geobacter uraniireducens): trmFO (A5G7S3)
- Gloeobacter violaceus (strain ATCC 29082 / PCC 7421): trmFO (Q7NFC3)
- Halalkalibacterium halodurans (strain ATCC BAA-125 / DSM 18197 / FERM 7344 / JCM 9153 / C-125) (Bacillus halodurans): trmFO (Q9KA24)
- Heliobacterium modesticaldum (strain ATCC 51547 / Ice1): trmFO (B0TH93)
- Hydrogenobaculum sp. (strain Y04AAS1): trmFO (B4U7L4)
- Hyphomonas neptunium (strain ATCC 15444): trmFO (Q0BYJ6)
- Jannaschia sp. (strain CCS1): trmFO (Q28PE7)
- Koribacter versatilis (strain Ellin345): trmFO (Q1IHM1)
- Lacticaseibacillus paracasei (strain ATCC 334 / BCRC 17002 / CCUG 31169 / CIP 107868 / KCTC 3260 / NRRL B-441) (Lactobacillus paracasei): trmFO (Q039E2)
- Lactiplantibacillus plantarum (strain ATCC BAA-793 / NCIMB 8826 / WCFS1) (Lactobacillus plantarum): trmFO (Q88W23)
- Lactobacillus acidophilus (strain ATCC 700396 / NCK56 / N2 / NCFM): trmFO (Q5FKE1)
- Lactobacillus delbrueckii subsp. bulgaricus (strain ATCC 11842 / DSM 20081 / BCRC 10696 / JCM 1002 / NBRC 13953 / NCIMB 11778 / NCTC 12712 / WDCM 00102 / Lb 14): trmFO (Q1G9V1)
- Lactobacillus delbrueckii subsp. bulgaricus (strain ATCC BAA-365 / Lb-18): trmFO (Q04A02)
- Lactobacillus gasseri (strain ATCC 33323 / DSM 20243 / BCRC 14619 / CIP 102991 / JCM 1131 / KCTC 3163 / NCIMB 11718 / NCTC 13722 / AM63): trmFO (Q043R6)
- Lactobacillus helveticus (strain DPC 4571): trmFO (A8YV48)
- Lactobacillus johnsonii (strain CNCM I-12250 / La1 / NCC 533): trmFO (Q74JJ8)
- Lactococcus lactis subsp. cremoris (strain MG1363): trmFO (A2RKQ0)
- Lactococcus lactis subsp. cremoris (strain SK11): trmFO (Q02YZ3)
- Lactococcus lactis subsp. lactis (strain IL1403) (Streptococcus lactis): trmFO (Q9CG79)
- Latilactobacillus sakei subsp. sakei (strain 23K) (Lactobacillus sakei subsp. sakei): trmFO (Q38WZ1)
- Lawsonia intracellularis (strain PHE/MN1-00): trmFO (Q1MQ25)
- Ligilactobacillus salivarius (strain UCC118) (Lactobacillus salivarius): trmFO (Q1WU04)
- Listeria innocua serovar 6a (strain ATCC BAA-680 / CLIP 11262): trmFO (Q92C76)
- Listeria monocytogenes serotype 4b (strain F2365): trmFO (Q720E5)
- Listeria monocytogenes serovar 1/2a (strain ATCC BAA-679 / EGD-e): trmFO (Q8Y7K1)
- Listeria welshimeri serovar 6b (strain ATCC 35897 / DSM 20650 / CCUG 15529 / CIP 8149 / NCTC 11857 / SLCC 5334 / V8): trmFO (A0AI79)
- Lysinibacillus sphaericus (strain C3-41): trmFO (B1HQJ3)
- Magnetococcus marinus (strain ATCC BAA-1437 / JCM 17883 / MC-1): trmFO (A0LDC6)
- Maricaulis maris (strain MCS10) (Caulobacter maris): trmFO (Q0ANF3)
- Mesoplasma florum (strain ATCC 33453 / NBRC 100688 / NCTC 11704 / L1) (Acholeplasma florum): trmFO1 (Q6F1M4), trmFO2 (Q6F0T3)
- Mesorhizobium japonicum (strain LMG 29417 / CECT 9101 / MAFF 303099) (Mesorhizobium loti (strain MAFF 303099)): trmFO (Q98LE1)
- Methylobacterium radiotolerans (strain ATCC 27329 / DSM 1819 / JCM 2831 / NBRC 15690 / NCIMB 10815 / 0-1): trmFO (B1M5H7)
- Methylobacterium sp. (strain 4-46): trmFO (B0UI96)
- Methylorubrum extorquens (strain PA1) (Methylobacterium extorquens): trmFO (A9VXT4)
- Methylorubrum populi (strain ATCC BAA-705 / NCIMB 13946 / BJ001) (Methylobacterium populi): trmFO (B1ZES7)
- Microcystis aeruginosa (strain NIES-843 / IAM M-2473): trmFO (B0JFX8)
- Moorella thermoacetica (strain ATCC 39073 / JCM 9320): trmFO (Q2RJP8)
- Mycoplasma capricolum subsp. capricolum (strain California kid / ATCC 27343 / NCTC 10154): trmFO1 (Q2SS13), trmFO2 (Q2SRN2)
- Mycoplasma mycoides subsp. mycoides SC (strain CCUG 32753 / NCTC 10114 / PG1): trmFO1 (Q6MTM6), trmFO2 (Q6MTB4)
- Mycoplasmopsis agalactiae (strain NCTC 10123 / CIP 59.7 / PG2) (Mycoplasma agalactiae): trmFO (A5IXT6)
- Myxococcus xanthus (strain DK1622): trmFO (Q9S449)
- Natranaerobius thermophilus (strain ATCC BAA-1301 / DSM 18059 / JW/NM-WN-LF): trmFO (B2A334)
- Nitratidesulfovibrio vulgaris (strain ATCC 29579 / DSM 644 / CCUG 34227 / NCIMB 8303 / VKM B-1760 / Hildenborough) (Desulfovibrio vulgaris): trmFO (Q729K0)
- Nitratidesulfovibrio vulgaris (strain DP4) (Desulfovibrio vulgaris): trmFO (A1VBW6)
- Nitrobacter hamburgensis (strain DSM 10229 / NCIMB 13809 / X14): trmFO (Q1QMC9)
- Nitrobacter winogradskyi (strain ATCC 25391 / DSM 10237 / CIP 104748 / NCIMB 11846 / Nb-255): trmFO (Q3SRR6)
- Nostoc sp. (strain PCC 7120 / SAG 25.82 / UTEX 2576): trmFO (Q8YNJ4)
- Novosphingobium aromaticivorans (strain ATCC 700278 / DSM 12444 / CCUG 56034 / CIP 105152 / NBRC 16084 / F199): trmFO (Q2G718)
- Oleidesulfovibrio alaskensis (strain ATCC BAA-1058 / DSM 17464 / G20) (Desulfovibrio alaskensis): trmFO (Q312C5)
- Paracoccus denitrificans (strain Pd 1222): trmFO (A1B9F0)
- Paramagnetospirillum magneticum (strain ATCC 700264 / AMB-1) (Magnetospirillum magneticum): trmFO (Q2W4D9)
- Parasynechococcus marenigrum (strain WH8102): trmFO (Q7U7T2)
- Parvibaculum lavamentivorans (strain DS-1 / DSM 13023 / NCIMB 13966): trmFO (A7HXL5)
- Pelobacter propionicus (strain DSM 2379 / NBRC 103807 / OttBd1): trmFO (A1ALD8)
- Pelotomaculum thermopropionicum (strain DSM 13744 / JCM 10971 / SI): trmFO (A5D2W5)
- Persephonella marina (strain DSM 14350 / EX-H1): trmFO (C0QTE2)
- Phenylobacterium zucineum (strain HLK1): trmFO (B4RDH0)
- Picosynechococcus sp. (strain ATCC 27264 / PCC 7002 / PR-6) (Agmenellum quadruplicatum): trmFO (B1XK17)
- Prochlorococcus marinus (strain AS9601): trmFO (A2BRU5)
- Prochlorococcus marinus (strain MIT 9211): trmFO (A9BEK6)
- Prochlorococcus marinus (strain MIT 9215): trmFO (A8G5I6)
- Prochlorococcus marinus (strain MIT 9301): trmFO (A3PDM1)
- Prochlorococcus marinus (strain MIT 9303): trmFO (A2C8E1)
- Prochlorococcus marinus (strain MIT 9312): trmFO (Q31AA9)
- Prochlorococcus marinus (strain MIT 9313): trmFO (Q7TUW5)
- Prochlorococcus marinus (strain MIT 9515): trmFO (A2BXA3)
- Prochlorococcus marinus (strain NATL1A): trmFO (A2C3G4)
- Prochlorococcus marinus (strain NATL2A): trmFO (Q46K52)
- Prochlorococcus marinus (strain SARG / CCMP1375 / SS120): trmFO (Q7VD04)
- Prochlorococcus marinus subsp. pastoris (strain CCMP1986 / NIES-2087 / MED4): trmFO (Q7TU75)
- Pseudothermotoga lettingae (strain ATCC BAA-301 / DSM 14385 / NBRC 107922 / TMO) (Thermotoga lettingae): trmFO (A8F516)
- Rhizobium etli (strain ATCC 51251 / DSM 11541 / JCM 21823 / NBRC 15573 / CFN 42): trmFO (Q2K957)
- Rhizobium johnstonii (strain DSM 114642 / LMG 32736 / 3841) (Rhizobium leguminosarum bv. viciae): trmFO (Q1MHL2)
- Rhizobium meliloti (strain 1021) (Ensifer meliloti) (Sinorhizobium meliloti): trmFO (Q92Q15)
- Rhizorhabdus wittichii (strain DSM 6014 / CCUG 31198 / JCM 15750 / NBRC 105917 / EY 4224 / RW1) (Sphingomonas wittichii): trmFO (A5V4M8)
- Rhodobacter capsulatus (strain ATCC BAA-309 / NBRC 16581 / SB1003): trmFO (O68141)
- Rhodopseudomonas palustris (strain ATCC BAA-98 / CGA009): trmFO (Q6N5Z1)
- Rhodopseudomonas palustris (strain BisA53): trmFO (Q07MJ4)
- Rhodopseudomonas palustris (strain BisB18): trmFO (Q213W6)
- Rhodopseudomonas palustris (strain BisB5): trmFO (Q136I8)
- Rhodopseudomonas palustris (strain HaA2): trmFO (Q2IWI0)
- Rhodospirillum rubrum (strain ATCC 11170 / ATH 1.1.1 / DSM 467 / LMG 4362 / NCIMB 8255 / S1): trmFO (Q2RTI8)
- Roseobacter denitrificans (strain ATCC 33942 / OCh 114) (Erythrobacter sp. (strain OCh 114)) (Roseobacter denitrificans): trmFO (Q166D3)
- Rubrobacter xylanophilus (strain DSM 9941 / JCM 11954 / NBRC 16129 / PRD-1): trmFO (Q1ATM0)
- Ruegeria pomeroyi (strain ATCC 700808 / DSM 15171 / DSS-3) (Silicibacter pomeroyi): trmFO (Q5LST0)
- Ruegeria sp. (strain TM1040) (Silicibacter sp.): trmFO (Q1GGU2)
- Shouchella clausii (strain KSM-K16) (Alkalihalobacillus clausii): trmFO (Q5WFP8)
- Sinorhizobium medicae (strain WSM419) (Ensifer medicae): trmFO (A6U8P9)
- Solibacter usitatus (strain Ellin6076): trmFO (Q02C58)
- Sorangium cellulosum (strain So ce56) (Polyangium cellulosum (strain So ce56)): trmFO (A9FRC1)
- Sphingopyxis alaskensis (strain DSM 13593 / LMG 18877 / RB2256) (Sphingomonas alaskensis): trmFO (Q1GTZ7)
- Staphylococcus aureus (strain COL): trmFO (Q5HGI1)
- Staphylococcus aureus (strain JH1): trmFO (A6U169)
- Staphylococcus aureus (strain JH9): trmFO (A5ISD5)
- Staphylococcus aureus (strain MRSA252): trmFO (Q6GHI4)
- Staphylococcus aureus (strain MSSA476): trmFO (Q6G9W2)
- Staphylococcus aureus (strain MW2): trmFO (P64236)
- Staphylococcus aureus (strain Mu3 / ATCC 700698): trmFO (A7X1M6)
- Staphylococcus aureus (strain Mu50 / ATCC 700699): trmFO (P64234)
- Staphylococcus aureus (strain N315): trmFO (P64235)
- Staphylococcus aureus (strain NCTC 8325 / PS 47): trmFO (Q2FZ31)
- Staphylococcus aureus (strain Newman): trmFO (A6QGF1)
- Staphylococcus aureus (strain USA300 / TCH1516): trmFO (A8Z3T1)
- Staphylococcus aureus (strain USA300): trmFO (Q2FHI7)
- Staphylococcus aureus (strain bovine RF122 / ET3-1): trmFO (Q2YXL7)
- Staphylococcus carnosus (strain TM300): trmFO (B9DPG3)
- Staphylococcus epidermidis (strain ATCC 12228 / FDA PCI 1200): trmFO (Q8CPH2)
- Staphylococcus epidermidis (strain ATCC 35984 / DSM 28319 / BCRC 17069 / CCUG 31568 / BM 3577 / RP62A): trmFO (Q5HPU1)
- Staphylococcus haemolyticus (strain JCSC1435): trmFO (Q4L5V3)
- Staphylococcus saprophyticus subsp. saprophyticus (strain ATCC 15305 / DSM 20229 / NCIMB 8711 / NCTC 7292 / S-41): trmFO (Q49X36)
- Streptococcus agalactiae serotype III (strain NEM316): trmFO (Q8E5M6)
- Streptococcus agalactiae serotype Ia (strain ATCC 27591 / A909 / CDC SS700): trmFO (Q3K1B8)
- Streptococcus agalactiae serotype V (strain ATCC BAA-611 / 2603 V/R): trmFO (Q8DZX5)
- Streptococcus equi subsp. equi (strain 4047): trmFO (C0M6C7)
- Streptococcus equi subsp. zooepidemicus (strain H70): trmFO (C0MFF9)
- Streptococcus gordonii (strain Challis / ATCC 35105 / BCRC 15272 / CH1 / DL1 / V288): trmFO (A8AXH0)
- Streptococcus mutans serotype c (strain ATCC 700610 / UA159): trmFO (P05428)
- Streptococcus pneumoniae (strain 70585): trmFO (C1C6S2)
- Streptococcus pneumoniae (strain ATCC 700669 / Spain 23F-1): trmFO (B8ZP43)
- Streptococcus pneumoniae (strain ATCC BAA-255 / R6): trmFO (Q8DQ51)
- Streptococcus pneumoniae (strain CGSP14): trmFO (B2IP98)
- Streptococcus pneumoniae (strain Hungary19A-6): trmFO (B1IBA6)
- Streptococcus pneumoniae (strain JJA): trmFO (C1CDT9)
- Streptococcus pneumoniae (strain P1031): trmFO (C1CK27)
- Streptococcus pneumoniae (strain Taiwan19F-14): trmFO (C1CRV5)
- Streptococcus pneumoniae serotype 19F (strain G54): trmFO (B5E446)
- Streptococcus pneumoniae serotype 2 (strain D39 / NCTC 7466): trmFO (Q04KY2)
- Streptococcus pneumoniae serotype 4 (strain ATCC BAA-334 / TIGR4): trmFO (Q97R84)
- Streptococcus pyogenes serotype M1: trmFO (Q99ZL9)
- Streptococcus pyogenes serotype M12 (strain MGAS2096): trmFO (Q1JBP0)
- Streptococcus pyogenes serotype M12 (strain MGAS9429): trmFO (Q1JLM2)
- Streptococcus pyogenes serotype M18 (strain MGAS8232): trmFO (Q8P106)
- Streptococcus pyogenes serotype M2 (strain MGAS10270): trmFO (Q1JGS2)
- Streptococcus pyogenes serotype M28 (strain MGAS6180): trmFO (Q48TI1)
- Streptococcus pyogenes serotype M3 (strain ATCC BAA-595 / MGAS315): trmFO (P0DB36)
- Streptococcus pyogenes serotype M3 (strain SSI-1): trmFO (P0DB37)
- Streptococcus pyogenes serotype M4 (strain MGAS10750): trmFO (Q1J6J1)
- Streptococcus pyogenes serotype M5 (strain Manfredo): trmFO (A2REF7)
- Streptococcus pyogenes serotype M6 (strain ATCC BAA-946 / MGAS10394): trmFO (Q5XC46)
- Streptococcus sanguinis (strain SK36): trmFO (A3CN32)
- Streptococcus suis (strain 05ZYH33): trmFO (A4VUS8)
- Streptococcus suis (strain 98HAH33): trmFO (A4W125)
- Streptococcus thermophilus (strain ATCC BAA-250 / LMG 18311): trmFO (Q5M4M7)
- Streptococcus thermophilus (strain ATCC BAA-491 / LMD-9): trmFO (Q03KX0)
- Streptococcus thermophilus (strain CNRZ 1066): trmFO (Q5M014)
- Streptococcus uberis (strain ATCC BAA-854 / 0140J): trmFO (B9DS62)
- Sulfurihydrogenibium sp. (strain YO3AOP1): trmFO (B2V9U2)
- Symbiobacterium thermophilum (strain DSM 24528 / JCM 14929 / IAM 14863 / T): trmFO (Q67PC6)
- Synechococcus elongatus (strain ATCC 33912 / PCC 7942 / FACHB-805) (Anacystis nidulans R2): trmFO (Q31NM4)
- Synechococcus sp. (strain ATCC 27144 / PCC 6301 / SAUG 1402/1) (Anacystis nidulans): trmFO (Q5N5J0)
- Synechococcus sp. (strain CC9311): trmFO (Q0IB24)
- Synechococcus sp. (strain CC9605): trmFO (Q3AIZ7)
- Synechococcus sp. (strain CC9902): trmFO (Q3AX63)
- Synechococcus sp. (strain JA-2-3B'a(2-13)) (Cyanobacteria bacterium Yellowstone B-Prime): trmFO (Q2JQ64)
- Synechococcus sp. (strain JA-3-3Ab) (Cyanobacteria bacterium Yellowstone A-Prime): trmFO (Q2JRF7)
- Synechococcus sp. (strain RCC307): trmFO (A5GU85)
- Synechococcus sp. (strain WH7803): trmFO (A5GLJ3)
- Synechocystis sp. (strain ATCC 27184 / PCC 6803 / Kazusa): trmFO (Q55692)
- Syntrophomonas wolfei subsp. wolfei (strain DSM 2245B / Goettingen): trmFO (Q0AYP4)
- Syntrophotalea carbinolica (strain DSM 2380 / NBRC 103641 / GraBd1) (Pelobacter carbinolicus): trmFO (Q3A7H9)
- Syntrophus aciditrophicus (strain SB): trmFO (Q2LT41)
- Thermosipho africanus (strain TCF52B): trmFO (B7IFU6)
- Thermosipho melanesiensis (strain DSM 12029 / CIP 104789 / BI429): trmFO (A6LJK8)
- Thermosynechococcus vestitus (strain NIES-2133 / IAM M-273 / BP-1): trmFO (P59109)
- Thermotoga maritima (strain ATCC 43589 / DSM 3109 / JCM 10099 / NBRC 100826 / MSB8): trmFO (Q9WZJ3)
- Thermotoga neapolitana (strain ATCC 49049 / DSM 4359 / NBRC 107923 / NS-E): trmFO (B9KAP3)
- Thermotoga petrophila (strain ATCC BAA-488 / DSM 13995 / JCM 10881 / RKU-1): trmFO (A5IJ51)
- Thermotoga sp. (strain RQ2): trmFO (B1L7X2)
- Thermus thermophilus (strain ATCC 27634 / DSM 579 / HB8): trmFO (Q5SID2)
- Thermus thermophilus (strain ATCC BAA-163 / DSM 7039 / HB27): trmFO (Q72IQ5)
- Trichormus variabilis (strain ATCC 29413 / PCC 7937) (Anabaena variabilis): trmFO (Q3MA89)
- Xanthobacter versatilis: trmFO (A7INE1)
- Zymomonas mobilis subsp. mobilis (strain ATCC 31821 / ZM4 / CP4): trmFO (Q5NPP5)
